MCM complex

Organism: Homo sapiens

Subunits
DNA replication licensing factor MCM2 (MCM2, UniProt P49736), EC 3.6.4.12. Acts as component of the MCM2-7 complex (MCM complex) which is the putative replicative helicase essential for 'once per cell cycle' DNA replication initiation and elongation in eukaryotic cells. The active ATPase sites in the MCM2-7 ring are formed through the interaction surfaces of two neighboring subunits such that a critical structure of a conserved arginine finger motif is provided in trans relative to the ATP-binding site of the Walker A box of the adjacent subunit. The six ATPase active sites, however, are likely to contribute differentially to the complex helicase activity. Required for the entry in S phase and for cell division.
DNA replication licensing factor MCM3 (MCM3, UniProt P25205), EC 3.6.4.12. Acts as component of the MCM2-7 complex (MCM complex) which is the putative replicative helicase essential for 'once per cell cycle' DNA replication initiation and elongation in eukaryotic cells. The active ATPase sites in the MCM2-7 ring are formed through the interaction surfaces of two neighboring subunits such that a critical structure of a conserved arginine finger motif is provided in trans relative to the ATP-binding site of the Walker A box of the adjacent subunit. The six ATPase active sites, however, are likely to contribute differentially to the complex helicase activity. Required for DNA replication and cell proliferation.
DNA replication licensing factor MCM4 (MCM4, UniProt P33991), EC 3.6.4.12. Acts as component of the MCM2-7 complex (MCM complex) which is the putative replicative helicase essential for 'once per cell cycle' DNA replication initiation and elongation in eukaryotic cells. The active ATPase sites in the MCM2-7 ring are formed through the interaction surfaces of two neighboring subunits such that a critical structure of a conserved arginine finger motif is provided in trans relative to the ATP-binding site of the Walker A box of the adjacent subunit. The six ATPase active sites, however, are likely to contribute differentially to the complex helicase activity.
DNA replication licensing factor MCM5 (MCM5, UniProt P33992), EC 3.6.4.12. Acts as component of the MCM2-7 complex (MCM complex) which is the putative replicative helicase essential for 'once per cell cycle' DNA replication initiation and elongation in eukaryotic cells. The active ATPase sites in the MCM2-7 ring are formed through the interaction surfaces of two neighboring subunits such that a critical structure of a conserved arginine finger motif is provided in trans relative to the ATP-binding site of the Walker A box of the adjacent subunit. The six ATPase active sites, however, are likely to contribute differentially to the complex helicase activity (By similarity). Interacts with MCMBP.
DNA replication licensing factor MCM6 (MCM6, UniProt Q14566), EC 3.6.4.12. Acts as component of the MCM2-7 complex (MCM complex) which is the putative replicative helicase essential for 'once per cell cycle' DNA replication initiation and elongation in eukaryotic cells. The active ATPase sites in the MCM2-7 ring are formed through the interaction surfaces of two neighboring subunits such that a critical structure of a conserved arginine finger motif is provided in trans relative to the ATP-binding site of the Walker A box of the adjacent subunit. The six ATPase active sites, however, are likely to contribute differentially to the complex helicase activity.
DNA replication licensing factor MCM7 (MCM7, UniProt P33993), EC 3.6.4.12. Acts as component of the MCM2-7 complex (MCM complex) which is the putative replicative helicase essential for 'once per cell cycle' DNA replication initiation and elongation in eukaryotic cells. The active ATPase sites in the MCM2-7 ring are formed through the interaction surfaces of two neighboring subunits such that a critical structure of a conserved arginine finger motif is provided in trans relative to the ATP-binding site of the Walker A box of the adjacent subunit. The six ATPase active sites, however, are likely to contribute differentially to the complex helicase activity. Required for S-phase checkpoint activation upon UV-induced damage.